# C1x-C2x:*-*:C1y+C5x-C1y+C2y; C2x-C1x:*-*:C2y+O2x-C5x+O2x; C2y-C5x:*-*:C2x+C5x+O1a-C1x+C2y+O5x; C5x-C2y:*-*:C1x+C2y+O5x-C2x+C5x+O1a
KEGG reaction class RC02615 (atom-type changes at the reaction centre, the different atoms and the matched atoms)
